MNXR145522: MAN6P transport inout via proton symport

Reaction: PMF (MNXM01) [side 1] + alpha-D-mannose 6-phosphate (MNXM1364108) [side 1] = PMF (MNXM01) [side 2] + alpha-D-mannose 6-phosphate (MNXM1364108) [side 2]
Mass and charge balanced. Transport between compartments.
Compounds:
- PMF (MNXM01; mnx:PMF), H, charge 1, SMILES [H+]
- alpha-D-mannose 6-phosphate (MNXM1364108; chebi:60332), C6H11O9P, charge -2, SMILES O=P([O-])([O-])OC[C@H]1O[C@H](O)[C@@H](O)[C@@H](O)[C@@H]1O

The same reaction in each source database:
- BiGG MAN6Pt6 (MAN6P transport inout via proton symport): H+ [cytosol] + D-Mannose 6-phosphate [cytosol] = H+ [extracellular] + D-Mannose 6-phosphate [extracellular]
- ModelSEED rxn05676 (MAN6P transport in/out via proton symport; MAN6Pt6): H+ [outside] + D-mannose-6-phosphate [outside] = H+ [inside] + D-mannose-6-phosphate [inside]
